Pathway figure: Wnt-signaling pathway
Paper: Role of APC and DNA mismatch repair genes in the development of colorectal cancers. Satya Narayan, et al. Mol Cancer. 2003;2:41-41. PMC317355, F3
Automatic matches of the figure's words to Homo sapiens gene names (unchecked): APC, GSK3B, CTNNB1, TEF, LRP6, LRP5

Caption: A model for the Wnt-signaling pathway. Panel A depicts the down-regulation of β-catenin transactivation activity in normal colonic epithelial cells. β-catenin remains in a complex of Axin/Axil/conductin, APC, GSK3β kinase and casein kinase 1 or 2 (CK1 or 2). In the absence of Wnt-signaling, GSK3β and CK1 or 2 kinases become active and phosphorylate β-catenin at serine and threonine residues in the N-terminal domain. Axin and APC promote phosphorylation of β-catenin by acting as a scaffoled protein and bringing together enzyme(s) and substrate(s). The phosphorylated β-catenin then binds with F-box protein β-TrCP of the Skp1-Cullin-F-box (SCF) complex of ubiquitin ligases and undergoes proteasomal degradation. Even though Tcf-Lef transcription factor without β-catenin may bind to DNA in the absence of β-catenin, the repressors and corepressors such as CtBP (carboxy-terminal binding protein), CBP (CREB-binding protein), Gro (Groucho), LRP (LDL-receptor-related protein) bind with Tcf-Lef and repress c-myc or cyclin D1 gene expression to control cell cycle progression. Some other known genes which are regulated by β-catenin/Tcf-Lef pathway are given here – cyclin D1, CDH1, Tcf-1, c-jun, Fra-1, PPARd, Gastrin, uPAR, MMP7, Conductin, CD44, Id2, Siamois, Xbra, Twin and Ubx. Panel B shows the role of mutations in the APC or β-catenin protein in the regulation of β-catenin level and its transactivation property in colon cancer cells. The mutant β-catenin escapes its degradation through Wnt-pathway and becomes stabilized in the cytoplasm. The stabilized level of β-catenin then heterodimerizes with Tcf-Lef transcription factor and locates into the nucleus, where it actively transcribes cell cycle related genes causing cellular proliferation. The binding of β-catenin with Tcf-Lef inhibits the binding of CtBP, CBP, Gro or LRP and potentiates its transcriptional activity.
